Pathway figure: Outline of force-sensing proteins in cardiovascular system
Paper: Force-sensing protein expression in response to cardiovascular mechanotransduction. Yongtao Wang, et al. eBioMedicine. 2024 Dec;110(NA). PMC11554632, F1
Possible Homo sapiens genes, matched automatically to the figure's text: PIEZO1, MTOR, CDK4, CCND1

Caption: Outline of force-sensing proteins in cardiovascular system. (a) Force-sensing protein expression (Piezo, cytoskeleton and YAP) in response to cardiovascular mechanotransduction and diseases. When the cells perceive mechanical stimuli, Piezo cationic channels on the cell membrane can respond to these force signals to induce the robust formation of cytoskeleton structures to further transmit these biomechanical alternations into nuclei by the regulation of Hippo-YAP signaling pathway. These force-sensing proteins play the crucial role in regulating cardiovascular diseases. (b) Interaction mechanism between Piezo cationic channels and cardiovascular system. Piezo cationic channels are opened by the stretch-mediated mechanics to affect calcium influx and mTOR signaling to regulate the cell proliferation, growth, heart remodeling and cell cycle in cardiovascular system
